Reaction: GMP + 2 H(+) + beta-L-galactose + phosphate = GDP-beta-L-galactose + 2 H2O
Mass and charge balanced.
Compounds:
- GMP (MNXM1101285; chebi:58115), C10H12N5O8P, charge -2, SMILES NC1=NC2=C(N=CN2[C@@H]2O[C@H](COP(=O)([O-])[O-])[C@@H](O)[C@H]2O)C(=O)N1
- H(+) (MNXM1; mnx:PROTON), H, charge 1, SMILES [H+]
- beta-L-galactose (MNXM7129; chebi:37620), C6H12O6, charge 0, SMILES OC[C@@H]1O[C@H](O)[C@@H](O)[C@H](O)[C@@H]1O
- phosphate (MNXM9; chebi:43474), HO4P, charge -2, SMILES [H]OP(=O)([O-])[O-]
- GDP-beta-L-galactose (MNXM728364; chebi:61454), C16H23N5O16P2, charge -2, SMILES NC1=NC2=C(N=CN2[C@@H]2O[C@H](COP(=O)([O-])OP(=O)([O-])O[C@H]3O[C@@H](CO)[C@@H](O)[C@@H](O)[C@@H]3O)[C@@H](O)[C@H]2O)C(=O)N1
- H2O (WATER; mnx:WATER), H2O, charge 0, SMILES [H]O[H]

The same reaction in each source database:
- ModelSEED: 2 H2O + GDP-L-galactose = Phosphate + 2 H+ + GMP + beta-L-galactose

Names: RXN-1883.c

Source identifiers: ModelSEED rxn23753
MetaNetX MNXR176737
